Type: protein
Organism: Homo sapiens

Curated causal relations that act on it:
1. PLK1 (Serine/threonine-protein kinase PLK1) up-regulates the activity of [this protein] by phosphorylation at Ser695 (SHSPGAVsSLKVFTG), Ser686 (RSDVFRDsFSHSPGA).
  Evidence (PMID 30297404; Homo sapiens, HEK-293 cell): PLK1 Phosphorylates MMAP to Promote Its Interaction with KIF2A and MRE11. we performed in vitro kinase assays followed by mass spectrometry and found that two sites (S686 and S695) in this cluster were phosphorylated. Thus, all of these results are in agreement that this cluster is phosphorylated by PLK1.

Regulated entity: WDCP
Identifier: Q9H6R7
Protein name: WD repeat and coiled-coil-containing protein